Curated chemical-gene interactions, Comparative Toxicogenomics Database
Organism: Homo sapiens

Interactions in context:
- the compound inhibits the reaction [ginsenoside Rg3 inhibits the reaction [Glucose results in increased phosphorylation of AKT1 protein]] (PMID 39579577)
- the compound inhibits the reaction [ginsenoside Rg3 inhibits the reaction [Glucose results in increased expression of ATF4 protein]] (PMID 39579577)
- the compound inhibits the reaction [ginsenoside Rg3 inhibits the reaction [Glucose results in increased expression of BAX protein]] (PMID 39579577)
- the compound affects the reaction [BRD4 protein affects the reaction [Hydrogen Peroxide results in increased activity of and affects the localization of NFE2L2 protein]] (PMID 33094643)
- the compound inhibits the reaction [peoniflorin inhibits the reaction [Particulate Matter results in increased cleavage of CASP1 protein]] (PMID 38705442)
- the compound inhibits the reaction [ginsenoside Rg3 inhibits the reaction [Glucose results in increased cleavage of CASP12 protein]] (PMID 39579577)
- the compound inhibits the reaction [ginsenoside Rg3 inhibits the reaction [Glucose results in increased cleavage of CASP3 protein]] (PMID 39579577)
- the compound inhibits the reaction [ginsenoside Rg3 inhibits the reaction [Glucose results in increased cleavage of CASP9 protein]] (PMID 39579577)
- the compound inhibits the reaction [ginsenoside Rg3 inhibits the reaction [Glucose results in increased expression of CYCS protein]] (PMID 39579577)
- the compound inhibits the reaction [ginsenoside Rg3 inhibits the reaction [Glucose results in increased expression of DDIT3 protein]] (PMID 39579577)
- the compound inhibits the reaction [ginsenoside Rg3 inhibits the reaction [Glucose results in increased phosphorylation of EIF2AK3 protein]] (PMID 39579577)
- the compound inhibits the reaction [peoniflorin inhibits the reaction [Particulate Matter results in increased cleavage of GSDMD protein]] (PMID 38705442)
- the compound inhibits the reaction [ginsenoside Rg3 inhibits the reaction [Glucose results in decreased expression of HMOX1 protein]] (PMID 39579577)
- the compound inhibits the reaction [ginsenoside Rg3 inhibits the reaction [Glucose results in increased expression of HSPA5 protein]] (PMID 39579577)
- the compound inhibits the reaction [peoniflorin inhibits the reaction [Particulate Matter results in increased expression of IL18 protein]] (PMID 38705442)
- the compound inhibits the reaction [malvidin inhibits the reaction [[Lipopolysaccharides co-treated with Adenosine Triphosphate] results in increased cleavage of and results in increased secretion of IL1B protein]] (PMID 38135199)
- the compound inhibits the reaction [peoniflorin inhibits the reaction [Particulate Matter results in increased expression of IL1B protein]] (PMID 38705442)
- the compound inhibits the reaction [liensinine inhibits the reaction [Lipopolysaccharides results in increased phosphorylation of MAPK1 protein]] (PMID 38692452)
- the compound inhibits the reaction [liensinine inhibits the reaction [Lipopolysaccharides results in increased phosphorylation of MAPK3 protein]] (PMID 38692452)
- the compound inhibits the reaction [peoniflorin inhibits the reaction [Particulate Matter results in increased expression of NFE2L2 protein]] (PMID 38705442)
- the compound inhibits the reaction [malvidin inhibits the reaction [[Lipopolysaccharides co-treated with Adenosine Triphosphate] results in increased expression of NLRP3 protein]] (PMID 38135199)
- the compound inhibits the reaction [peoniflorin inhibits the reaction [Particulate Matter results in increased expression of NLRP3 protein]] (PMID 38705442)
- the compound inhibits the reaction [ginsenoside Rg3 inhibits the reaction [Glucose results in decreased expression of OCLN protein]] (PMID 39579577)
- the compound inhibits the reaction [ginsenoside Rg3 inhibits the reaction [Glucose results in decreased expression of TJP1 protein]] (PMID 39579577)
- the compound inhibits the reaction [ginsenoside Rg3 inhibits the reaction [Glucose results in increased expression of VEGFA protein]] (PMID 39579577)

Effects on cell and tissue processes:
- the compound affects the reaction [BRD4 protein affects the reaction [Hydrogen Peroxide results in increased apoptotic process]], in Trophoblasts, Cell Line, Transformed (PMID 33094643)
- the compound affects the reaction [BRD4 protein affects the reaction [Hydrogen Peroxide results in decreased cell chemotaxis]], in Trophoblasts, Cell Line, Transformed (PMID 33094643)
- the compound inhibits the reaction [peoniflorin inhibits the reaction [Particulate Matter results in increased cell death]], in Bronchi, Cells, Cultured (PMID 38705442)
- the compound affects the reaction [BRD4 protein affects the reaction [Hydrogen Peroxide results in decreased cellular metabolic process]], in Trophoblasts, Cell Line, Transformed (PMID 33094643)
- the compound affects the reaction [BRD4 protein affects the reaction [[Hydrogen Peroxide results in increased detection of oxidative stress] which results in increased abundance of Reactive Oxygen Species]], in Trophoblasts, Cell Line, Transformed (PMID 33094643)
- the compound inhibits the reaction [peoniflorin inhibits the reaction [Particulate Matter results in increased positive regulation of reactive oxygen species biosynthetic process]], in Bronchi, Cells, Cultured (PMID 38705442)

Compound: 2-(1,3-benzodioxol-5-yl)-N-(5-methyl-4-(1-(2-methylbenzoyl)-2,3-dihydroindol-5-yl)-1,3-thiazol-2-yl)acetamide (MeSH C000730419)
